ModelSEED biochemistry: compounds

11-O-Demethyl-7-methoxypradinone II (cpd04151): formula C25H17O11, charge -1, mass 493.0; SMILES COc1c2c(c(O)c3c1[C@H](O)[C@@H](O)c1cc(C)c(C(=O)[O-])c(O)c1-3)C(=O)c1cc(O)cc(O)c1C2=O; InChIKey KHCWAAXIQILFRK-CVDCTZTESA-M; KEGG C06774
11-O-Demethylpradinone I (cpd04152): formula C24H15O10, charge -1, mass 463.0; SMILES Cc1cc2c(c(O)c1C(=O)[O-])-c1c(cc3c(c1O)C(=O)c1cc(O)cc(O)c1C3=O)[C@H](O)[C@H]2O; InChIKey ROFMCMXCPNFONV-SFTDATJTSA-M; KEGG C06775
11-O-Demethylpradimicinone I (cpd04153): formula C27H19NO11, charge -2, mass 534.0; SMILES Cc1cc2c(c([O-])c1C(=O)NC(C)C(=O)[O-])-c1c(cc3c(c1O)C(=O)c1cc(O)cc(O)c1C3=O)[C@H](O)[C@H]2O; InChIKey IJJFUQHXTUKIGS-KADLPKKJSA-L; KEGG C06776
Pradimicinone I (cpd04154): formula C28H22NO11, charge -1, mass 548.0; SMILES COc1cc(O)c2c(c1)C(=O)c1c(cc3c(c1O)-c1c(cc(C)c(C(=O)NC(C)C(=O)[O-])c1O)[C@H](O)[C@H]3O)C2=O; InChIKey MXDWXJYFRRURMW-BCGWSGGWSA-M; KEGG C06777
11-O-Demethylpradimicinone II (cpd04155): formula C27H19NO12, charge -2, mass 550.0; SMILES Cc1cc2c(c([O-])c1C(=O)NC(C)C(=O)[O-])-c1c(O)c3c(c(O)c1[C@H](O)[C@H]2O)C(=O)c1c(O)cc(O)cc1C3=O; InChIKey ZYIREGFVRPWOMN-MAVRXOSISA-L; synonyms Benamicin C; KEGG C06778
11-O-Demethyl-7-methoxypradimicinone II (cpd04156): formula C28H21NO12, charge -2, mass 564.0; SMILES COc1c2c(c(O)c3c1[C@H](O)[C@@H](O)c1cc(C)c(C(=O)NC(C)C(=O)[O-])c([O-])c1-3)C(=O)c1cc(O)cc(O)c1C2=O; InChIKey LUUJABHWSNILKN-ZMZKXLKISA-L; KEGG C06779
Pradimicinone II (cpd04157): formula C28H22NO12, charge -1, mass 564.0; SMILES COc1cc(O)c2c(c1)C(=O)c1c(O)c3c(c(O)c1C2=O)[C@H](O)[C@@H](O)c1cc(C)c(C(=O)NC(C)C(=O)[O-])c(O)c1-3; InChIKey SBIJXMUETDVEQB-CJERNAKNSA-M; KEGG C06780
7-Methoxypradimicinone II (cpd04158): formula C29H24NO12, charge -1, mass 578.0; SMILES COc1cc(O)c2c(c1)C(=O)c1c(O)c3c(c(OC)c1C2=O)[C@H](O)[C@@H](O)c1cc(C)c(C(=O)NC(C)C(=O)[O-])c(O)c1-3; InChIKey GRWBRZRHHYOYGA-ZCUHFZEISA-M; KEGG C06781
7-Hydroxylpradimicin A (cpd04159): formula C40H44N2O19, charge 0, mass 856.0; SMILES C[NH2+][C@@H]1[C@H](O[C@@H]2OC[C@@H](O)[C@H](O)[C@H]2O)[C@@H](O)[C@H](O[C@H]2c3cc(C)c(C(=O)NC(C)C(=O)[O-])c(O)c3-c3c(O)c4c(c(O)c3[C@@H]2O)C(=O)c2c(O)cc(OC)cc2C4=O)O[C@@H]1C; InChIKey VBTCKXSLQWDWIM-RJZZKAENSA-N; KEGG C06782
Pradimicin B (cpd04160): formula C35H36N2O14, charge 0, mass 708.0; SMILES C[NH2+][C@@H]1[C@H](O)[C@@H](O)[C@H](O[C@H]2c3cc(C)c(C(=O)NC(C)C(=O)[O-])c(O)c3-c3c(cc4c(c3O)C(=O)c3cc(OC)cc(O)c3C4=O)[C@@H]2O)O[C@@H]1C; InChIKey DHQWPIXFALDZDJ-DFKBRRSPSA-N; KEGG C06783
Pradimicin A (cpd04161): formula C40H44N2O18, charge 0, mass 840.0; SMILES C[NH2+][C@@H]1[C@H](O[C@@H]2OC[C@@H](O)[C@H](O)[C@H]2O)[C@@H](O)[C@H](O[C@H]2c3cc(C)c(C(=O)NC(C)C(=O)[O-])c(O)c3-c3c(cc4c(c3O)C(=O)c3cc(OC)cc(O)c3C4=O)[C@@H]2O)O[C@@H]1C; InChIKey WPICPWIIIBCXCV-WPOPPVFYSA-N; KEGG C06784
Dexylosylpradimicin C (cpd04162): formula C34H34N2O14, charge 0, mass 694.0; SMILES COc1cc(O)c2c(c1)C(=O)c1c(cc3c(c1O)-c1c(cc(C)c(C(=O)NC(C)C(=O)[O-])c1O)[C@H](O[C@@H]1O[C@H](C)[C@H]([NH3+])[C@H](O)[C@H]1O)[C@H]3O)C2=O; InChIKey RLAZQZRIYCOWMY-OVAHQGMASA-N; KEGG C06785
Pradimicin C (cpd04163): formula C39H42N2O18, charge 0, mass 826.0; SMILES COc1cc(O)c2c(c1)C(=O)c1c(cc3c(c1O)-c1c(cc(C)c(C(=O)NC(C)C(=O)[O-])c1O)[C@H](O[C@@H]1O[C@H](C)[C@H]([NH3+])[C@H](O[C@@H]4OC[C@@H](O)[C@H](O)[C@H]4O)[C@H]1O)[C@H]3O)C2=O; InChIKey IHIIRQILYAXIOH-FWFMMWRZSA-N; synonyms Benanomicin B; KEGG C06786
Dexylosylbenanomicin A (cpd04164): formula C34H32NO15, charge -1, mass 694.0; SMILES COc1cc(O)c2c(c1)C(=O)c1c(cc3c(c1O)-c1c(cc(C)c(C(=O)NC(C)C(=O)[O-])c1O)[C@H](O[C@@H]1O[C@H](C)[C@H](O)[C@H](O)[C@H]1O)[C@H]3O)C2=O; InChIKey PRUXMUKWYBVNMB-OVAHQGMASA-M; KEGG C06787
Benanomicin A (cpd04165): formula C39H40NO19, charge -1, mass 826.0; SMILES COc1cc(O)c2c(c1)C(=O)c1c(cc3c(c1O)-c1c(cc(C)c(C(=O)NC(C)C(=O)[O-])c1O)[C@H](O[C@@H]1O[C@H](C)[C@H](O)[C@H](O[C@@H]4OC[C@@H](O)[C@H](O)[C@H]4O)[C@H]1O)[C@H]3O)C2=O; InChIKey GOYUMGXIFMGKFN-FWFMMWRZSA-M; KEGG C06788
Granaticin (cpd04171): formula C22H20O10, charge 0, mass 444.0; SMILES CC1O[C@H]2CC(=O)O[C@H]2C2=C1C(=O)c1c(O)c3c(c(O)c1C2=O)[C@H]1C[C@@H](O)[C@]3(O)[C@@H](C)O1; InChIKey QBQXQYSJPWXZJL-CPCYNKJXSA-N; KEGG C06799; MetaCyc CPD-13960
Acarbose (cpd04174): formula C25H43NO18, charge 0, mass 646.0; SMILES C[C@H]1O[C@H](O[C@H]2[C@H](O)[C@@H](O)[C@@H](O[C@H]3[C@H](O)[C@@H](O)C(O)O[C@@H]3CO)O[C@@H]2CO)[C@H](O)[C@@H](O)[C@@H]1N[C@H]1C=C(CO)[C@@H](O)[C@H](O)[C@H]1O; InChIKey XUFXOAAUWZOOIT-UGEKTDRHSA-N; synonyms 4,6-dideoxy-4-{[(1S,4R,5S,6S)-4,5,6-trihydroxy-3-(hydroxymethyl)cyclohex-2-en-1-yl]azaniumyl}-alpha-D-glucopyranosyl-(1->4)-alpha-D-glucopyranosyl-(1->4)-D-glucopyranose; Glucobay; Prandase; KEGG C06802, G00673; MetaCyc CPD-17528; ChEBI 84363; reaction: ATP + Acarbose <=> ADP + acarbose 7IV-phosphate (rxn42383)
Acebutolol (cpd04175): formula C18H29N2O4, charge 1, mass 337.0; SMILES CCCC(=O)Nc1ccc(OCC(O)C[NH2+]C(C)C)c(C(C)=O)c1; InChIKey GOEMGAFJFRBGGG-UHFFFAOYSA-O; KEGG C06803
Acetazolamide (cpd04177): formula C4H5N4O3S2, charge -1, mass 222.0; SMILES CC(=O)[N-]c1nnc(S(N)(=O)=O)s1; InChIKey PPCFSEIOYQJRDN-UHFFFAOYSA-M; KEGG C06805; MetaCyc CPD0-1626
Acetohexamide (cpd04178): formula C15H19N2O4S, charge -1, mass 323.0; SMILES CC(=O)c1ccc(S(=O)(=O)[N-]C(=O)NC2CCCCC2)cc1; InChIKey VGZSUPCWNCWDAN-UHFFFAOYSA-M; KEGG C06806
Acetophenazine (cpd04179): formula C23H30N3O2S, charge 1, mass 411.0; SMILES CC(=O)c1ccc2c(c1)N(CCC[NH+]1CCN(CCO)CC1)c1ccccc1S2; InChIKey WNTYBHLDCKXEOT-UHFFFAOYSA-O; KEGG C06807
Acetohydroxamic acid (cpd04180): formula C2H5NO2, charge 0, mass 75.0; SMILES CC(=O)NO; InChIKey RRUDCFGSUDOHDG-UHFFFAOYSA-N; synonyms acetohydroxamate; KEGG C06808; MetaCyc CPD-20115
Aciclovir (cpd04182): formula C8H11N5O3, charge 0, mass 225.0; SMILES Nc1nc2c(ncn2COCCO)c(=O)[nH]1; InChIKey MKUXAQIIEYXACX-UHFFFAOYSA-N; synonyms Acyclovir; KEGG C06810
Lincomycin (cpd04183): formula C18H35N2O6S, charge 1, mass 406.0; SMILES CCC[C@@H]1C[C@@H](C(=O)N[C@@H]([C@H]2O[C@H](SC)[C@H](O)[C@@H](O)[C@H]2O)[C@@H](C)O)[NH+](C)C1; InChIKey OJMMVQQUTAEWLP-KIDUDLJLSA-O; KEGG C06812
D-Xylose-5-phosphate (cpd04185): formula C5H9O8P, charge -2, mass 229.0; SMILES O=C[C@H](O)[C@@H](O)[C@H](O)COP(=O)([O-])[O-]; InChIKey PPQRONHOSHZGFQ-VPENINKCSA-L; synonyms 5-O-phosphono-D-xylose; D-xylose 5-(dihydrogen phosphate); D-xylose 5-phosphate; [(2R,3S,4R)-2,3,4-trihydroxy-5-oxopentyl] dihydrogen phosphate; KEGG C06814; MetaCyc CPD-17006
Alprazolam (cpd04186): formula C17H13ClN4, charge 0, mass 308.0; SMILES Cc1nnc2n1-c1ccc(Cl)cc1C(c1ccccc1)=NC2; InChIKey VREFGVBLTWBCJP-UHFFFAOYSA-N; KEGG C06817
Amantadine (cpd04187): formula C10H18N, charge 1, mass 152.0; SMILES [NH3+]C12CC3CC(CC(C3)C1)C2; InChIKey DKNWSYNQZKUICI-UHFFFAOYSA-O; KEGG C06818
Amifostine (cpd04188): formula C5H15N2O3PS, charge 0, mass 214.0; SMILES [NH3+]CCC[NH2+]CCSP(=O)([O-])[O-]; InChIKey JKOQGQFVAUAYPM-UHFFFAOYSA-N; KEGG C06819
Amiloride (cpd04190): formula C6H9ClN7O, charge 1, mass 229.0; SMILES NC(=[NH2+])NC(=O)c1nc(Cl)c(N)nc1N; InChIKey XSDQTOBWRPYKKA-UHFFFAOYSA-O; synonyms Amipramidin; Amipramizid; Amipramizide; Guanamprazin; Guanamprazine; Midamor; KEGG C06821; MetaCyc CPD-10324
Amiodarone (cpd04191): formula C25H30I2NO3, charge 1, mass 646.0; SMILES CCCCc1oc2ccccc2c1C(=O)c1cc(I)c(OCC[NH+](CC)CC)c(I)c1; InChIKey IYIKLHRQXLHMJQ-UHFFFAOYSA-O; synonyms (2-butyl-1-benzofuran-3-yl){4-[2-(diethylamino)ethoxy]-3,5-diiodophenyl}methanone; KEGG C06823; MetaCyc CPD-20535
Amitriptyline (cpd04192): formula C20H24N, charge 1, mass 278.0; SMILES C[NH+](C)CCC=C1c2ccccc2CCc2ccccc21; InChIKey KRMDCWKBEZIMAB-UHFFFAOYSA-O; KEGG C06824
Amlodipine (cpd04193): formula C20H26ClN2O5, charge 1, mass 409.0; SMILES CCOC(=O)C1=C(COCC[NH3+])N=C(C)C(C(=O)OC)C1c1ccccc1Cl; InChIKey YMDXSGBNCBQYGC-UHFFFAOYSA-O; KEGG C06825
Amoxicillin (cpd04194): formula C16H18N3O5S, charge -1, mass 364.0; SMILES CC1(C)S[C@@H]2[C@H](NC(=O)[C@H](N)c3ccc(O)cc3)C(=O)N2[C@H]1C(=O)[O-]; InChIKey LSQZJLSUYDQPKJ-NJBDSQKTSA-M; synonyms Amoxicillin anhydrous; KEGG C06827; MetaCyc CPD0-2608
Methyloctatropine bromide (cpd04195): formula C17H32BrNO2, charge 0, mass 80.0; SMILES CCCC(CCC)C(=O)O[C@H]1C[C@H]2CC[C@@H](C1)[N+]2(C)C.[Br-]; InChIKey QSFKGMJOKUZAJM-CNKDKAJDSA-M; synonyms Anisotropine methylbromide; KEGG C06830
Anthralin (cpd04196): formula C14H10O3, charge 0, mass 226.0; SMILES Oc1cccc2cc3cccc(O)c3c(O)c12; InChIKey YUTJCNNFTOIOGT-UHFFFAOYSA-N; synonyms Dithranol; KEGG C06831
Astemizole (cpd04197): formula C28H32FN4O, charge 1, mass 458.0; SMILES COc1ccc(CC[NH+]2CCC(Nc3nc4ccccc4n3Cc3ccc(F)cc3)CC2)cc1; InChIKey GXDALQBWZGODGZ-UHFFFAOYSA-O; KEGG C06832; MetaCyc CPD-20529
Atorvastatin (cpd04198): formula C33H34FN2O5, charge -1, mass 557.0; SMILES CC(C)c1c(C(=O)Nc2ccccc2)c(-c2ccccc2)c(-c2ccc(F)cc2)n1CC[C@@H](O)C[C@@H](O)CC(=O)[O-]; InChIKey XUKUURHRXDUEBC-KAYWLYCHSA-M; KEGG C06834
Azlocillin (cpd04200): formula C20H22N5O6S, charge -1, mass 460.0; SMILES CC1(C)S[C@@H]2[C@H](NC(=O)[C@H](NC(=O)N3CCNC3=O)c3ccccc3)C(=O)N2[C@H]1C(=O)[O-]; InChIKey JTWOMNBEOCYFNV-NFFDBFGFSA-M; KEGG C06839; MetaCyc CPD-21145
Aztreonam (cpd04201): formula C13H16N5O8S2, charge -1, mass 433.0; SMILES C[C@H]1[C@H](NC(=O)/C(=N\OC(C)(C)C(=O)[O-])c2csc(=[NH2+])[nH]2)C(=O)N1S(=O)(=O)[O-]; InChIKey WZPBZJONDBGPKJ-VEHQQRBSSA-M; synonyms (2S,3S)-3-{(2Z)-2-(2-ammonio-1,3-thiazol-4-yl)-2-[(2-carboxypropan-2-yloxy)imino]acetamido}-2-methyl-4-oxoazetidine-1-sulfonate; (Z,)-2-((((2-Amino-4-thiazolyl)(((2S,3S,)-2-methyl-4-oxo-1-sulfo-3-azetidinyl)carbamoyl)methylene)amino)oxy)-2-methylpropionic acid; Azactam; Monobactam; Primbactam; aztreonamum; KEGG C06840; MetaCyc CPD-9235
Beclomethasone (cpd04202): formula C22H29ClO5, charge 0, mass 408.0; SMILES C[C@H]1C[C@H]2[C@@H]3CC=C4CC(=O)C=C[C@]4(C)[C@@]3(Cl)[C@@H](O)C[C@]2(C)[C@@]1(O)C(=O)CO; InChIKey CVZOZPYAZUVIDT-DVTGEIKXSA-N; KEGG C06842
Benazepril (cpd04203): formula C24H27N2O5, charge -1, mass 423.0; SMILES CCOC(=O)[C@H](CCc1ccccc1)N[C@H]1CCc2ccccc2N(CC(=O)[O-])C1=O; InChIKey XPCFTKFZXHTYIP-PMACEKPBSA-M; synonyms Lotensin; KEGG C06843; MetaCyc CPD-15329
Benztropine (cpd04204): formula C21H26NO, charge 1, mass 307.0; SMILES C[NH+]1[C@@H]2CC[C@H]1C[C@@H](OC(c1ccccc1)c1ccccc1)C2; InChIKey GIJXKZJWITVLHI-PMOLBWCYSA-O; synonyms Benzatropine; KEGG C06846
Bepridil (cpd04205): formula C24H35N2O, charge 1, mass 366.0; SMILES CC(C)COCC(CN(Cc1ccccc1)c1ccccc1)[NH+]1CCCC1; InChIKey UIEATEWHFDRYRU-UHFFFAOYSA-O; KEGG C06847
Betaxolol (cpd04206): formula C18H30NO3, charge 1, mass 308.0; SMILES CC(C)[NH2+]CC(O)COc1ccc(CCOCC2CC2)cc1; InChIKey NWIUTZDMDHAVTP-UHFFFAOYSA-O; KEGG C06849
Bethanechol (cpd04207): formula C7H17N2O2, charge 1, mass 161.0; SMILES CC(C[N+](C)(C)C)OC(N)=O; InChIKey NZUPCNDJBJXXRF-UHFFFAOYSA-O; KEGG C06850
Bisoprolol (cpd04208): formula C18H32NO4, charge 1, mass 326.0; SMILES CC(C)[NH2+]CC(O)COc1ccc(COCCOC(C)C)cc1; InChIKey VHYCDWMUTMEGQY-UHFFFAOYSA-O; KEGG C06852
Bitolterol (cpd04209): formula C28H32NO5, charge 1, mass 462.0; SMILES Cc1ccc(C(=O)Oc2ccc(C(O)C[NH2+]C(C)(C)C)cc2OC(=O)c2ccc(C)cc2)cc1; InChIKey FZGVEKPRDOIXJY-UHFFFAOYSA-O; KEGG C06853
Bretylium (cpd04211): formula C11H17BrN, charge 1, mass 243.0; SMILES CC[N+](C)(C)Cc1ccccc1Br; InChIKey AAQOQKQBGPPFNS-UHFFFAOYSA-N; KEGG C06855
Bromocriptine (cpd04212): formula C32H41BrN5O5, charge 1, mass 654.0; SMILES CC(C)C[C@H]1C(=O)N2CCC[C@H]2[C@]2(O)O[C@](NC(=O)[C@@H]3C=C4c5cccc6[nH]c(Br)c(c56)C[C@H]4[NH+](C)C3)(C(C)C)C(=O)N12; InChIKey OZVBMTJYIDMWIL-AYFBDAFISA-O; KEGG C06856
Brompheniramine (cpd04213): formula C16H20BrN2, charge 1, mass 320.0; SMILES C[NH+](C)CCC(c1ccc(Br)cc1)c1ccccn1; InChIKey ZDIGNSYAACHWNL-UHFFFAOYSA-O; KEGG C06857
Buspirone (cpd04215): formula C21H32N5O2, charge 1, mass 385.0; SMILES O=C1CC2(CCCC2)CC(=O)N1CCCC[NH+]1CCN(c2ncccn2)CC1; InChIKey QWCRAEMEVRGPNT-UHFFFAOYSA-O; KEGG C06861
Butorphanol (cpd04216): formula C21H30NO2, charge 1, mass 327.0; SMILES Oc1ccc2c(c1)[C@@]13CCCC[C@@]1(O)[C@@H](C2)[NH+](CC1CCC1)CC3; InChIKey IFKLAQQSCNILHL-QHAWAJNXSA-O; KEGG C06863